A human gene variant entry

## Variations
mutations; OmimVar: 602322

## Networks
Telomere length regulation (nt06510)

## Diseases
Dyskeratosis congenita (H00507)
Aplastic anemia (H01132)
Pulmonary fibrosis and/or bone marrow failure, telomere-related (H02569)

This variant is TERC mutation.
KEGG variant 7012v1, Homo sapiens
Type: Loss of function
Gene: TERC  telomerase RNA component

## References
Vulliamy T et al. The RNA component of telomerase is mutated in autosomal dominant dyskeratosis congenita. Nature 413:432-5 (2001) doi:10.1038/35096585
Vulliamy T et al. Association between aplastic anaemia and mutations in telomerase RNA. Lancet 359:2168-70 (2002) doi:10.1016/S0140-6736(02)09087-6
